# HCV Core to ERK signaling pathway
KEGG network element N00518, Homo sapiens
Type: Pathogen

Definition:
Core -| YWHA -| RAF -> MEK -> ERK

Steps:
(1) Core inhibits YWHA (YWHAQ, YWHAB, YWHAE, YWHAG, YWHAH, YWHAZ).
(2) YWHA inhibits RAF (ARAF, BRAF, RAF1).
(3) RAF activates MEK (MAP2K1, MAP2K2).
(4) MEK activates ERK (MAPK1, MAPK3).

Perturbants:
* K22271 (Core)  Core; HCV core protein

Genes:
* YWHAQ; tyrosine 3-monooxygenase/tryptophan 5-monooxygenase activation protein theta (GeneID 10971)
* YWHAB; tyrosine 3-monooxygenase/tryptophan 5-monooxygenase activation protein beta (GeneID 7529)
* YWHAE; tyrosine 3-monooxygenase/tryptophan 5-monooxygenase activation protein epsilon (GeneID 7531)
* YWHAG; tyrosine 3-monooxygenase/tryptophan 5-monooxygenase activation protein gamma (GeneID 7532)
* YWHAH; tyrosine 3-monooxygenase/tryptophan 5-monooxygenase activation protein eta (GeneID 7533)
* YWHAZ; tyrosine 3-monooxygenase/tryptophan 5-monooxygenase activation protein zeta (GeneID 7534)
* ARAF; A-Raf proto-oncogene, serine/threonine kinase (GeneID 369)
* BRAF; B-Raf proto-oncogene, serine/threonine kinase (GeneID 673)
* RAF1; Raf-1 proto-oncogene, serine/threonine kinase (GeneID 5894)
* MAP2K1; mitogen-activated protein kinase kinase 1 (GeneID 5604)
* MAP2K2; mitogen-activated protein kinase kinase 2 (GeneID 5605)
* MAPK1; mitogen-activated protein kinase 1 (GeneID 5594)
* MAPK3; mitogen-activated protein kinase 3 (GeneID 5595)

Network maps:
* Hepatocellular carcinoma (nt06263)
* Hepatitis C virus (HCV) (nt06163)

Pathways:
* Hepatitis C (hsa05160)

Diseases:
* Hepatocellular carcinoma (H00048)

References:
* Panteva M et al. Hepatitis viruses and the MAPK pathway: is this a survival strategy? Virus Res 92:131-40 (2003) doi:10.1016/S0168-1702(02)00356-8
* Aoki H et al. Hepatitis C virus core protein interacts with 14-3-3 protein and activates the kinase Raf-1. J Virol 74:1736-41 (2000) doi:10.1128/JVI.74.4.1736-1741.2000
